Tlr3: innate immunity interactions
Curated in InnateDB. Organism: Mus musculus.

Cd14 interacts with Tlr3 (physical association). tandem affinity purification, macrophage, ascites, PMID 21078886
Complex of 5 interactors (physical association). anti bait coimmunoprecipitation, macrophage, ascites, PMID 21911421
Smpdl3b interacts with Tlr3 (physical association). coimmunoprecipitation, epithelial cell, embryonic kidney cell line, PMID 26095358
Tlr3 interacts with Aire (transcriptional regulation; Tlr3 dna). chromatin immunoprecipitation assay, macrophage, ascites, PMID 21628060
Tlr3 interacts with Il17rd (physical association). anti tag coimmunoprecipitation, epithelial cell, embryonic kidney cell line, PMID 25808990
Tlr3 interacts with Irf1 (physical association; Tlr3 dna). electrophoretic mobility supershift assay, macrophage, ascites, PMID 12672806; unspecified method, PMID 12672806
Tlr3 interacts with Irf2 (physical association; Tlr3 dna). electrophoretic mobility supershift assay, macrophage, ascites, PMID 12672806; unspecified method, PMID 12672806
Tlr3 physically associates with Tlr3 (physical association). anti tag coimmunoprecipitation, pro-B cell, peripheral blood, PMID 19451267
Tlr3 physically interacts with Ticam1 (physical interaction). anti tag coimmunoprecipitation, kidney cell line, PMID 15064760
Unc93b1 interacts with Tlr3 (physical association). anti tag coimmunoprecipitation, pro-B cell, peripheral blood, PMID 19451267
Unc93b1 physically interacts with Tlr3 (physical interaction). anti tag coimmunoprecipitation, macrophage, ascites, PMID 17452530
Wdfy1 interacts with Tlr3 (physical association). anti bait coimmunoprecipitation, macrophage, ascites, PMID 25736436